PTPN21 (protein tyrosine phosphatase non-receptor type 21)
Homo sapiens, DEPOD

Protein substrates and sites (1):
- SRC (SRC proto-oncogene, non-receptor tyrosine kinase): Tyr-530 STEPQyQPGEN (in vivo); PMID 15143158
